Organism: Pyrococcus abyssi (strain GE5 / Orsay)

Sub-pathway: spermidine from putrescine
Step 1 of 1: Polyamine aminopropyltransferase, gene speE (PYRAB01970), UniProt Q9V277, EC 2.5.1.16
  S-adenosyl 3-(methylsulfanyl)propylamine + putrescine = S-methyl-5'-thioadenosine + spermidine + H(+) [RHEA:12721]
  Location: Cytoplasm
  Function: Catalyzes the irreversible transfer of a propylamine group from the amino donor S-adenosylmethioninamine (decarboxy-AdoMet) to putrescine (1,4-diaminobutane) to yield spermidine.
  Evidence for the pathway: by sequence model

Pathway: spermidine biosynthesis (amine and polyamine biosynthesis) in Pyrococcus abyssi (strain GE5 / Orsay).
